EC 1.14.14.154: sterol 14alpha-demethylase (BRENDA) (part 2 of 8)
Reaction: a 14alpha-formylsteroid + [reduced NADPH-hemoprotein reductase] + O2 = a DELTA14-steroid + formate + [oxidized NADPH-hemoprotein reductase] + H2O

Aoyama, Y.; Horiuchi, T.; Yoshida, Y. Lanosterol 14-demethylase activity expressed in rat brain microsomes (1996), J. Biochem., 120, 982-986.
Organisms: Rattus norvegicus
Protein: Sprague-Dawley rat
Natural substrates and products: lanosterol + [reduced NADPH-hemoprotein reductase] + O2 -> 4,4-dimethyl-5alpha-cholesta-8,14,24-trien-3beta-ol + formate + [oxidized NADPH-hemoprotein reductase] + H2O (lanosta-8,24-dien-3beta-ol); lanosterol + [reduced NADPH-hemoprotein reductase] + O2 -> 4,4-dimethyl-5alpha-cholesta-8,14,24-trien-3beta-ol + formate + [oxidized NADPH-hemoprotein reductase] + H2O (4,4,14alpha-trimethyl-5alpha-cholesta-8,24-dien-3beta-ol); brain microsomes, existence of sterol biosynthetic pathway in brain, cholesterol is synthesized de novo in brain; lanosterol 14-demethylation is situated at the root of sterol-biosynthetic branch of mevalonic acid pathway; enzyme of sterol biosynthetic pathway
Substrates and products: lanosterol + [reduced NADPH-hemoprotein reductase] + O2 -> 4,4-dimethyl-5alpha-cholesta-8,14,24-trien-3beta-ol + formate + [oxidized NADPH-hemoprotein reductase] + H2O (best substrate)
Cofactors: cytochrome P450; heme (heme-thiolate enzyme)
Activators (+): cytosolic carrier (required for maximum activity)
Inhibitors (-): CO (high partial pressure of CO, ratio CO:O2 of 95:5 causes 48% inhibition); ketoconazole (potent inhibitor, 0.015 mM: complete inhibition)
Specific activity: 0.0000084 µmol/min/mg (brain microsomes, substrate: lanosterol)
Localisation: membrane; microsome
Source tissue: brain; liver
pH optimum: 7.5 (assay at)
Temperature optimum: 37 °C (assay at); 37 °C (aerobic conditions)

Kahn, R.A.; Bak, S.; Olsen, C.E.; Svendsen, I.; Moller, B.L. Isolation and reconstitution of the heme-thiolate protein obtusifoliol 14alpha-demethylase from Sorghum bicolor (L.) Moench (1996), J. Biol. Chem., 271, 32944-32950.
Organisms: Embryophyta, Sorghum bicolor
Protein: higher plants [Embryophyta]; L., Moench [Sorghum bicolor]
Natural substrates and products: biosynthetic enzyme with very narrow substrate specificity [Sorghum bicolor]; enzyme is a multifunctional cytochrome P450, which as the same active site catalyze demethylation in three consecutive NADPH- and O2-dependent hydroxylation reactions, resulting in the elimination of the methyl group as formic acid and the introduction of a double bond at the DELTA14 position [Sorghum bicolor]; key enzyme in plant sterol, phytosterol, biosynthesis [Sorghum bicolor]; obtusifoliol + [reduced NADPH-hemoprotein reductase] + O2 -> 4alpha-methyl-5alpha-ergosta-8,14,24(28)-trien-3beta-ol + formate + [oxidized NADPH-hemoprotein reductase] + H2O (4alpha,14alpha-dimethyl-24-methylene-5alpha-cholesta-8-en-3beta-ol) [Embryophyta, Sorghum bicolor]; obtusifoliol + [reduced NADPH-hemoprotein reductase] + O2 -> 4alpha-methyl-5alpha-ergosta-8,14,24(28)-trien-3beta-ol + formate + [oxidized NADPH-hemoprotein reductase] + H2O (4alpha,14alpha-dimethyl-5alpha-ergosta-8,24(28)-dien-3beta-ol) [Embryophyta, Sorghum bicolor]
Substrates and products: substrate specificity [Embryophyta, Sorghum bicolor]; substrate binding spectra [Sorghum bicolor]; no activity with lanosterol, campesterol, sitosterol, or stigmasterol [Sorghum bicolor]; substrate for 14alpha-demethylation reaction in plants is different from that in animals and fungi [Embryophyta, Sorghum bicolor]; plant sterol 14alpha-demethylase have high substrate specificity [Sorghum bicolor]; obtusifoliol + [reduced NADPH-hemoprotein reductase] + O2 -> 4alpha-methyl-5alpha-ergosta-8,14,24(28)-trien-3beta-ol + formate + [oxidized NADPH-hemoprotein reductase] + H2O (catalyzes 14alpha-demethylation of obtusifoliol) [Embryophyta, Sorghum bicolor]
Cofactors: cytochrome P450 [Embryophyta, Sorghum bicolor]; heme (heme-thiolate enzyme) [Embryophyta, Sorghum bicolor]
Inhibitors (-): CO [Sorghum bicolor]
Localisation: membrane [Sorghum bicolor]; microsome [Embryophyta, Sorghum bicolor]
Source tissue: seedling (etiolated Sorghum seedlings) [Sorghum bicolor]
Subunits: monomer (1 * 53000, SDS-PAGE) [Sorghum bicolor]
Molecular weight: 53000 Da (SDS-PAGE and amino acid sequence analysis) [Sorghum bicolor]
Storage: -80°C, frozen in liquid nitrogen [Sorghum bicolor]
Purification: purification and reconstitution [Sorghum bicolor]
Application: agriculture (target enzyme for azole antifungal agents. These specific inhibitors are of great importance as plant growth regulators, fungicides and herbicides in the agricultural and medical fields) [Sorghum bicolor]; agriculture (all known functional sterols lack a 14alpha-methyl group, and therefore the 14alpha-demethylation reaction has received much attention from the pharmaceutical and agriculture-chemical industry as a possible means to specifically control and inhibit sterol biosynthesis in mammals, fungi, and plant) [Sorghum bicolor]; medicine (target enzyme for azole antifungal agents. These specific inhibitors are of great importance as plant growth regulators, fungicides and herbicides in the agricultural and medical fields) [Sorghum bicolor]; pharmacology (target enzyme for azole antifungal agents. These specific inhibitors are of great importance as plant growth regulators, fungicides and herbicides in the agricultural and medical fields) [Sorghum bicolor]; pharmacology (all known functional sterols lack a 14alpha-methyl group, and therefore the 14alpha-demethylation reaction has received much attention from the pharmaceutical and agriculture-chemical industry as a possible means to specifically control and inhibit sterol biosynthesis in mammals, fungi, and plant) [Sorghum bicolor]; pharmacology (target enzyme for the design of phyla-specific sterol 14alpha-demethylase inhibitors) [Sorghum bicolor]

Aoyama, Y.; Yoshida, Y.; Sato, R. Yeast cytochrome P-450 catalyzing lanosterol 14alpha-demethylation. II. Lanosterol metabolism by purified P-45014DM and by intact microsomes (1984), J. Biol. Chem., 259, 1661-1666.
Organisms: Saccharomyces cerevisiae
Reaction and mechanism: a 14alpha-methylsteroid + 3 [reduced NADPH-hemoprotein reductase] + 3 O2 = a DELTA14-steroid + formate + 3 [oxidized NADPH-hemoprotein reductase] + 4 H2O (mechanism); a 14alpha-methylsteroid + 3 [reduced NADPH-hemoprotein reductase] + 3 O2 = a DELTA14-steroid + formate + 3 [oxidized NADPH-hemoprotein reductase] + 4 H2O (stoichiometry)
Natural substrates and products: lanosterol + [reduced NADPH-hemoprotein reductase] + O2 -> 4,4-dimethyl-5alpha-cholesta-8,14,24-trien-3beta-ol + formate + [oxidized NADPH-hemoprotein reductase] + H2O (natural substrate); lanosterol + [reduced NADPH-hemoprotein reductase] + O2 -> 4,4-dimethyl-5alpha-cholesta-8,14,24-trien-3beta-ol + formate + [oxidized NADPH-hemoprotein reductase] + H2O (lanosta-8,24-dien-3beta-ol); lanosterol + [reduced NADPH-hemoprotein reductase] + O2 -> 4,4-dimethyl-5alpha-cholesta-8,14,24-trien-3beta-ol + formate + [oxidized NADPH-hemoprotein reductase] + H2O (4,4,14alpha-trimethyl-5alpha-cholesta-8,24-dien-3beta-ol); lanosterol + [reduced NADPH-hemoprotein reductase] + O2 -> 4,4-dimethyl-5alpha-cholesta-8,14,24-trien-3beta-ol + formate + [oxidized NADPH-hemoprotein reductase] + H2O (P-45014DM catalyzes all three oxygenation steps from lanosterol to dimethylcholestratrienol); lanosterol + [reduced NADPH-hemoprotein reductase] + O2 -> 4,4-dimethyl-5alpha-cholesta-8,14,24-trien-3beta-ol + formate + [oxidized NADPH-hemoprotein reductase] + H2O (ergosterol synthesis in yeast involves oxidative removal of the 14alpha-methyl group, C-32, of lanosterol)
Substrates and products: reaction reqires molecular oxygen, does not occur anaerobically
Cofactors: cytochrome P450; heme (heme-thiolate enzyme)
Activators (+): lanosterol (induction and activation)
Inhibitors (-): anti-P-45014DM antibodies (complete inhibition); CO (ratio CO:O2 of 90:10, 51.1% inhibition, ratio CO:O2 of 95:5, 100% inhibition); menadione (0.125 mM: 62.1% inhibition); Metyrapone (strong inhibition, 0.1 mM: 57.3% inhibition); nitrogen (nitrogen atmosphere); SKF-525A (potent inhibitor, 1.0 mM: 100% inhibition)
KM: kinetics
Localisation: microsome
pH optimum: 7.5 (assay at)
Temperature optimum: 30 °C (assay at); 30 °C (aerobic conditions)

Van Nistelrooy, J.G.M.; Van den Brink, J.M.; Van Kan, J.A.L.; Van Gorcom, R.F.M.; de Waard, M.A. Isolation and molecular characterisation of the gene encoding eburicol 14alpha-demethylase (CYP51) from Penicillium italicum (1996), Mol. Gen. Genet., 250, 725-733.
Organisms: Candida albicans, Candida tropicalis, Saccharomyces cerevisiae, Penicillium italicum
Protein: filamentous fungal plant pathogen [Penicillium italicum]
Natural substrates and products: eburicol + [reduced NADPH-hemoprotein reductase] + O2 -> ? + formate + [oxidized NADPH-hemoprotein reductase] + H2O [Penicillium italicum]
Substrates and products: eburicol + O2 + [reduced NADPH-hemoprotein reductase] + O2 -> 2-(3-hydroxy-4,4,10,13-tetramethyl-2,3,4,5,6,7,10,11,12,13,16,17-dodecahydro-1H-cyclopenta[a]phenanthren-17-yl)-6-methyl-5-methylene-heptanoic acid + formate + [oxidized NADPH-hemoprotein reductase] + H2O [Penicillium italicum]; lanosterol + [reduced NADPH-hemoprotein reductase] + O2 -> 4,4-dimethyl-5alpha-cholesta-8,14,24-trien-3beta-ol + formate + [oxidized NADPH-hemoprotein reductase] + H2O (lanosta-8,24-dien-3beta-ol) [Saccharomyces cerevisiae, Candida albicans, Candida tropicalis]; lanosterol + [reduced NADPH-hemoprotein reductase] + O2 -> 4,4-dimethyl-5alpha-cholesta-8,14,24-trien-3beta-ol + formate + [oxidized NADPH-hemoprotein reductase] + H2O (4,4,14alpha-trimethyl-5alpha-cholesta-8,24-dien-3beta-ol) [Saccharomyces cerevisiae, Candida albicans, Candida tropicalis]
Cofactors: cytochrome P450 [Saccharomyces cerevisiae, Candida albicans, Candida tropicalis, Penicillium italicum]; heme (heme-thiolate enzyme) [Saccharomyces cerevisiae, Candida albicans, Candida tropicalis, Penicillium italicum]
Inhibitors (-): fungicides [Penicillium italicum]
Molecular weight: 57300 Da (amino acid analysis) [Penicillium italicum]
Cloning: cDNA, introduced into Aspergillus niger by transformation [Penicillium italicum]

Sloane, D.L.; So, O.Y.; Leung, R; Scarafia, L.E.; Saldou, N.; Jarnagin, K.; Swinney, D.C. Cloning and functional expression of the cDNA encoding rat lanosterol 14alpha-demethylase (1995), Gene, 161, 243-248.
Organisms: Rattus norvegicus
Protein: Cyp51a1 (Q64654)
Reaction and mechanism: a 14alpha-methylsteroid + 3 [reduced NADPH-hemoprotein reductase] + 3 O2 = a DELTA14-steroid + formate + 3 [oxidized NADPH-hemoprotein reductase] + 4 H2O (regulation)
Natural substrates and products: lanosterol + [reduced NADPH-hemoprotein reductase] + O2 -> 4,4-dimethyl-5alpha-cholesta-8,14,24-trien-3beta-ol + formate + [oxidized NADPH-hemoprotein reductase] + H2O (lanosta-8,24-dien-3beta-ol); lanosterol + [reduced NADPH-hemoprotein reductase] + O2 -> 4,4-dimethyl-5alpha-cholesta-8,14,24-trien-3beta-ol + formate + [oxidized NADPH-hemoprotein reductase] + H2O (4,4,14alpha-trimethyl-5alpha-cholesta-8,24-dien-3beta-ol); enzyme of cholesterol biosynthesis; enzyme for regulation of cholesterol biosynthesis
Cofactors: cytochrome P450; heme (heme-thiolate enzyme)
Inhibitors (-): azalanstat (specific inhibitor, IC50 less than 0.000002 mM)
IC50: 0.000002 mM for azalanstat (specific inhibitor, IC50 less than 0.000002 mM)
Source tissue: liver
Molecular weight: 55050 Da (amino acid analysis)
Cloning: cDNA, cloning and functional expression
Application: medicine (target for cholesterol-lowering drugs); pharmacology (target for cholesterol-lowering drugs)
Names used: rLDM (rat lanosterol 14alpha-demethylase)

Aoyama, Y.; Noshiro, M.; Gotoh, O.; Imaoka, S.; Funae, Y.; Kurosawa, N.; Horiuchi, T.; Yoshida, Y. Sterol 14-demethylase P450 (P45014DM*) is one of the most ancient and conserved P450 species (1996), J. Biochem., 119, 926-933.
Organisms: Candida albicans, Candida tropicalis, Penicillium italicum, Saccharomyces cerevisiae, Schizosaccharomyces pombe, Ustilago maydis, Embryophyta, Homo sapiens, Rattus norvegicus
Protein: higher plants [Embryophyta]; human [Homo sapiens]; male rat [Rattus norvegicus]
Natural substrates and products: lanosterol + [reduced NADPH-hemoprotein reductase] + O2 -> 4,4-dimethyl-5alpha-cholesta-8,14,24-trien-3beta-ol + formate + [oxidized NADPH-hemoprotein reductase] + H2O (lanosta-8,24-dien-3beta-ol) [Homo sapiens, Rattus norvegicus, Saccharomyces cerevisiae]; lanosterol + [reduced NADPH-hemoprotein reductase] + O2 -> 4,4-dimethyl-5alpha-cholesta-8,14,24-trien-3beta-ol + formate + [oxidized NADPH-hemoprotein reductase] + H2O (4,4,14alpha-trimethyl-5alpha-cholesta-8,24-dien-3beta-ol) [Homo sapiens, Rattus norvegicus, Saccharomyces cerevisiae]; housekeeping enzyme essential for viability of mammals, essential step in cholesterol biosynthesis [Homo sapiens, Rattus norvegicus]; enzyme of sterol biosynthesis, sterol 14-demethylation occurs in all organism exhibiting de novo sterol biosynthesis [Homo sapiens, Rattus norvegicus, Saccharomyces cerevisiae, Schizosaccharomyces pombe, Candida albicans, Candida tropicalis, Ustilago maydis, Penicillium italicum]; enzyme of cholesterol biosynthesis [Homo sapiens, Rattus norvegicus]; there is a possibility that P45014DM participates not only in sterol biogenesis but also in production of biosignal substance regulating meiosis of mammalian oocytes [Homo sapiens, Rattus norvegicus]; enzyme of sterol biosynthetic pathway [Homo sapiens, Rattus norvegicus, Saccharomyces cerevisiae, Schizosaccharomyces pombe, Embryophyta, Candida albicans, Candida tropicalis, Ustilago maydis, Penicillium italicum]
Substrates and products: lanosterol + [reduced NADPH-hemoprotein reductase] + O2 -> 4,4-dimethyl-5alpha-cholesta-8,14,24-trien-3beta-ol + formate + [oxidized NADPH-hemoprotein reductase] + H2O (lanosta-8,24-dien-3beta-ol) [Candida albicans, Candida tropicalis]; lanosterol + [reduced NADPH-hemoprotein reductase] + O2 -> 4,4-dimethyl-5alpha-cholesta-8,14,24-trien-3beta-ol + formate + [oxidized NADPH-hemoprotein reductase] + H2O (4,4,14alpha-trimethyl-5alpha-cholesta-8,24-dien-3beta-ol) [Candida albicans, Candida tropicalis]
Cofactors: cytochrome P450 [Homo sapiens, Rattus norvegicus, Saccharomyces cerevisiae, Schizosaccharomyces pombe, Embryophyta, Candida albicans, Candida tropicalis, Ustilago maydis, Penicillium italicum]; heme (heme-thiolate enzyme) [Homo sapiens, Rattus norvegicus, Saccharomyces cerevisiae, Schizosaccharomyces pombe, Embryophyta, Candida albicans, Candida tropicalis, Ustilago maydis, Penicillium italicum]
Localisation: microsome [Rattus norvegicus, Saccharomyces cerevisiae, Embryophyta]
Source tissue: liver [Homo sapiens, Rattus norvegicus]
Molecular weight: enzyme consisting of 509 amino acids, amino acid sequencing [Homo sapiens]; protein consisting of 503 amino acids, amino acid sequencing [Rattus norvegicus]
Temperature optimum: 37 °C (assay at) [Rattus norvegicus]
Cloning: cDNA cloning [Homo sapiens]; cDNA expression in COS7 cells and cloning of pRT-9 cDNA [Rattus norvegicus]; cDNA, cloning and functional expression [Rattus norvegicus]; pRT-9 cDNA [Rattus norvegicus]; pRT-9 clone, pRT-9 protein is P45014DM [Rattus norvegicus]

Taton, M.; Rahier, A. Properties and structural requirements for substrate specificity of cytochrome P-450-dependent obtusifoliol 14alpha-demethylase from maize (Zea mays) seedlings (1991), Biochem. J., 277, 483-492.
Organisms: Zea mays, Zea mays LG11
Protein: maize; LG11 [Zea mays]; LG11 [Zea mays LG11]
Reaction and mechanism: a 14alpha-methylsteroid + 3 [reduced NADPH-hemoprotein reductase] + 3 O2 = a DELTA14-steroid + formate + 3 [oxidized NADPH-hemoprotein reductase] + 4 H2O (mechanism) [Zea mays]
Natural substrates and products: enzyme of sterol biosynthetic pathway [Zea mays]; enzyme of plant sterol, phytosterol, biosynthesis [Zea mays]; obtusifoliol + [reduced NADPH-hemoprotein reductase] + O2 -> 4alpha-methyl-5alpha-ergosta-8,14,24(28)-trien-3beta-ol + formate + [oxidized NADPH-hemoprotein reductase] + H2O (4alpha,14alpha-dimethyl-24-methylene-5alpha-cholesta-8-en-3beta-ol) [Zea mays]; obtusifoliol + [reduced NADPH-hemoprotein reductase] + O2 -> 4alpha-methyl-5alpha-ergosta-8,14,24(28)-trien-3beta-ol + formate + [oxidized NADPH-hemoprotein reductase] + H2O (4alpha,14alpha-dimethyl-5alpha-ergosta-8,24(28)-dien-3beta-ol) [Zea mays]
Substrates and products: (3b,4a,5a)-4,14-dimethylcholest-8-en-3-ol + [reduced NADPH-hemoprotein reductase] + O2 -> ? + formate + [oxidized NADPH-hemoprotein reductase] + H2O (good substrate, 67% of activity compared to obtusifoliol) [Zea mays]; (3beta,4alpha,5alpha)-4,14-dimethylcholest-8-en-3-ol + [reduced NADPH-hemoprotein reductase] + O2 <=> ? [Zea mays]; 14alpha-methyl-24,28-dihydrofecosterol + [reduced NADPH-hemoprotein reductase] + O2 -> ? + formate + [oxidized NADPH-hemoprotein reductase] + H2O (50% of activity compared to obtusifoliol) [Zea mays]; 24,28-dihydroobtusifoliol + [reduced NADPH-hemoprotein reductase] + O2 -> 4alpha-methyl-5alpha-ergosta-8,14-dien-3beta-ol + formate + [oxidized NADPH-hemoprotein reductase] + H2O (good substrate, 75% of activity to obtusifoliol) [Zea mays]; 24,28-dihydroobtusifoliol + [reduced NADPH-hemoprotein reductase] + O2 -> 4alpha-methyl-5alpha-ergosta-8,14-dien-3beta-ol + formate + [oxidized NADPH-hemoprotein reductase] + H2O (DHO) [Zea mays]; 24,28-dihydroobtusifoliol + [reduced NADPH-hemoprotein reductase] + O2 -> 4alpha-methyl-5alpha-ergosta-8,14-dien-3beta-ol + formate + [oxidized NADPH-hemoprotein reductase] + H2O (4alpha,14alpha-dimethyl-5alpha-ergosta-8-en-3beta-ol) [Zea mays]; substrate specificity [Zea mays, Zea mays LG11]; no activity with 31-norlanosterol, cycloeucalenol, 4alpha,14alpha-dimethyl-5alpha-ergost-9(11)-en-3beta-ol, 4alpha,14alpha-dimethyl-5alpha-ergost-7-en-3beta-ol, 8(9),24(25)-tetrahydro-31-norlanosterol, 24-methylenelanosterol, 24,28-dihydro-4beta-methyl-30-norobtusifoliol, 24,25-dihydrolanosterol, lanosterol, obtusifoliyl-3beta-methoxy, obtusifoliyl-3beta-acetoxy, obtusifoliyl-3beta-amino [Zea mays, Zea mays LG11]; biosynthetic enzyme with very narrow substrate specificity [Zea mays, Zea mays LG11]; P-450OBT 14DM has probably a specific apolar binding site for the side chain. DELTA8-double bond is absolute required for substrate demethylation and the 3-hydroxy group plays a critical role in enzyme-substrate interaction [Zea mays, Zea mays LG11]; enzyme with high degree of substrate and product specificity [Zea mays, Zea mays LG11]; plant sterol 14alpha-demethylase have high substrate specificity [Zea mays]; narrow substrate selectivity [Zea mays]; obtusifoliol + [reduced NADPH-hemoprotein reductase] + O2 -> 4alpha-methyl-5alpha-ergosta-8,14,24(28)-trien-3beta-ol + formate + [oxidized NADPH-hemoprotein reductase] + H2O (best substrate) [Zea mays]; obtusifoliol + [reduced NADPH-hemoprotein reductase] + O2 -> 4alpha-methyl-5alpha-ergosta-8,14,24(28)-trien-3beta-ol + formate + [oxidized NADPH-hemoprotein reductase] + H2O (catalyzes 14alpha-demethylation of obtusifoliol) [Zea mays]
Cofactors: cytochrome P450 [Zea mays]; heme (heme-thiolate enzyme) [Zea mays]
KM: kinetic parameters [Zea mays]; 0.116 mM for (3beta,4alpha,5alpha)-4,14-dimethylcholest-8-en-3-ol [Zea mays]; 0.16 mM for obtusifoliol [Zea mays]
Localisation: endoplasmic reticulum [Zea mays]; endoplasmic reticulum (light membrane fraction of endoplasmic reticulum, not in plasma membrane) [Zea mays]; membrane (membrane-bound) [Zea mays]; microsome (microsomal-bound) [Zea mays]; not in plasma membrane [Zea mays]; subcellular localization, distribution [Zea mays]
Source tissue: seedling [Zea mays]
pH optimum: 7.5-8.5 [Zea mays]
pH range: 6.5-9.5 [Zea mays]
Temperature optimum: 30 °C (assay at) [Zea mays]; 30 °C (aerobic conditions) [Zea mays]
Stability: plant demethylase is remarkably stable [Zea mays]
Application: agriculture (target enzyme for azole antifungal agents. These specific inhibitors are of great importance as plant growth regulators, fungicides and herbicides in the agricultural and medical fields) [Zea mays]; agriculture (target of important agrochemicals such as fungicides, plant growth regulators and herbicides) [Zea mays]; medicine (target enzyme for azole antifungal agents. These specific inhibitors are of great importance as plant growth regulators, fungicides and herbicides in the agricultural and medical fields) [Zea mays]; pharmacology (target enzyme for azole antifungal agents. These specific inhibitors are of great importance as plant growth regulators, fungicides and herbicides in the agricultural and medical fields) [Zea mays]

Morales, I.J.; Vohra, P.K.; Puri, V.; Kottom, T.J.; Limper, A.H.; Thomas, C.F., Jr. Characterization of a lanosterol 14 alpha-demethylase from Pneumocystis carinii (2003), Am. J. Respir. Cell Mol. Biol., 29, 232-238.
Organisms: Pneumocystis carinii
Variants: E113D (increase in sensitivity to fluconazole, voriconazole, no difference in sensitivity to itraconazole); T125K (increase in sensitivity to fluconazole, voriconazole, no difference in sensitivity to itraconazole)
Subunits: x * 59000, SDS-PAGE
Molecular weight: 59000 Da (x * 59000, SDS-PAGE)
Names used: PCERG11

Lamb, D.C.; Fowler, K.; Kieser, T.; Manning, N.; Podust, L.M.; Waterman, M.R.; Kelly, D.E.; Kelly, S.L. Sterol 14alpha-demethylase activity in Streptomyces coelicolor A3(2) is associated with an unusual member of the CYP51 gene family (2002), Biochem. J., 364, 555-562.
Organisms: Streptomyces coelicolor
Protein: expression in Escherichia coli with tetrahistidine tag
Substrates and products: 24-methylene-24,25-dihydrolanosterol + [reduced NADPH-hemoprotein reductase] + O2 -> 14alpha-demethyl-24-methylene-4alpha-methyl-5alpha-ergosta-8,14,24-trien-3beta-ol + formate + [oxidized NADPH-hemoprotein reductase] + H2O; no substrate: lanosterol
Variants: mutant A3(2) containing a transposon insertion, no synthesis of functional hemoprotein, viable strain
Cloning: expression in Escherichia coli with tetrahistidine tag
Purification: recombinant enzyme

Cotman, M.; Jezek, D.; Fon Tacer, K.; Frangez, R.; Rozman, D. A functional cytochrome P450 lanosterol 14 alpha-demethylase CYP51 enzyme in the acrosome: transport through the Golgi and synthesis of meiosis-activating sterols (2004), Endocrinology, 145, 1419-1426.
Organisms: Bos taurus, Mus musculus, Ovis aries
Protein: ram [Ovis aries]
Substrates and products: lanosterol + [reduced NADPH-hemoprotein reductase] + O2 -> 4,4-dimethyl-5alpha-cholesta-8,14,24-trien-3beta-ol + formate + [oxidized NADPH-hemoprotein reductase] + H2O [Mus musculus, Bos taurus, Ovis aries]
Cofactors: cytochrome P450 [Mus musculus, Bos taurus, Ovis aries]
Localisation: endoplasmic reticulum [Bos taurus, Ovis aries]; endoplasmic reticulum (present during all phases of acrosome development) [Mus musculus]; Golgi apparatus [Bos taurus, Ovis aries]; Golgi apparatus (present during all phases of acrosome development, in liver, no detection in trans-Golgi) [Mus musculus]
Source tissue: germ cell (male) [Mus musculus, Bos taurus, Ovis aries]
Post-translational modification: glycoprotein [Mus musculus, Bos taurus, Ovis aries]
Subunits: x * 53000, SDS-PAGE [Mus musculus]; x * 50000, SDS-PAGE [Bos taurus, Ovis aries]
Molecular weight: 50000 Da (x * 50000, SDS-PAGE) [Bos taurus, Ovis aries]; 53000 Da (x * 53000, SDS-PAGE) [Mus musculus]

Kudo, M.; Ohi, M.; Aoyama, Y.; Nitahara, Y.; Chung, S.K.; Yoshida, Y. Effects of Y132H and F145L substitutions on the activity, azole resistance and spectral properties of Candida albicans sterol 14-demethylase P450 (CYP51): a live example showing the selection of altered P450 through interaction with environmental compounds (2005), J. Biochem., 137, 625-632.
Organisms: Candida albicans
Protein: ERG11 (P10613)
Cofactors: cytochrome P450
Inhibitors (-): 4-[5-(2,4-difluoro-phenyl)-5-imidazol-1-ylmethyl-tetrahydro-furan-3-yl]-1-isopropyl-butylamine 0.0001 mM, wild-type, 10% residual activity, mutant F145L, 35% residual activity, mutant Y132H, 60% residual activity; 4-[5-(2,4-difluoro-phenyl)-5-[1,2,4]triazol-1-ylmethyl-tetrahydro-furan-3-yl]-1-isopropyl-butylamine 0.0001 mM, wild-type, 25% residual activity, mutant F145L, 75% residual activity, mutant Y132H, 75% residual activity; 6-[5-(2,4-difluoro-phenyl)-5-imidazol-1-ylmethyl-tetrahydro-furan-3-yl]-2-methyl-hexan-3-one 0.0001 mM, wild-type, no residual activity, mutant F145L, 5% residual activity, mutant Y132H, 25% residual activity; 6-[5-(2,4-difluoro-phenyl)-5-[1,2,4]triazol-1-ylmethyl-tetrahydro-furan-3-yl]-2-methyl-hexan-3-one 0.0001 mM, wild-type, no residual activity, mutant F145L, 15% residual activity, mutant Y132H, 55% residual activity
Variants: F145L significant modification of heme environment as judged from spectral properties, about 45% of wild-type activity, resistant to azoles; Y132H significant modification of heme environment as judged from spectral properties, about 50% of wild-type activity, resistant to azoles
Application: medicine fluconazole-resistant strain isolated from patients receiving long-term azole treatment shows Y132H and F145L substitutions

Matsuura, K.; Yoshioka, S.; Tosha, T.; Hori, H.; Ishimori, K.; Kitagawa, T.; Morishima, I.; Kagawa, N.; Waterman, M.R. Structural diversities of active site in clinical azole-bound forms between sterol 14alpha-demethylases (CYP51s) from human and Mycobacterium tuberculosis (2005), J. Biol. Chem., 280, 9088-9096.
Organisms: Homo sapiens, Mycobacterium tuberculosis, Mycobacterium tuberculosis H37Rv
Protein: cyp51 (P9WPP9) [Mycobacterium tuberculosis, Mycobacterium tuberculosis H37Rv]
Substrates and products: analysis of active site by spectroscopic titration, resonance Raman spectroscopy and EPR [Mycobacterium tuberculosis, Mycobacterium tuberculosis H37Rv]; analysis of active site by stectroscopic titration, resonance Raman spectroscopy and EPR [Homo sapiens]
Inhibitors (-): 2-phenylimidazole (Kd-value 9.1 mM, comparison of affinity and binding to human and Mycobacterium tuberculosis enzyme) [Homo sapiens]; 2-phenylimidazole (Kd-value 2.1 mM, comparison of affinity and binding to human and Mycobacterium tuberculosis enzyme) [Mycobacterium tuberculosis]; 4-phenylimidazole (Kd-value 0.19 mM, comparison of affinity and binding to human and Mycobacterium tuberculosis enzyme) [Homo sapiens]; 4-phenylimidazole (Kd-value 0.29 mM, comparison of affinity and binding to human and Mycobacterium tuberculosis enzyme) [Mycobacterium tuberculosis]; fluconazole (Kd-value 0.12 mM, comparison of affinity and binding to human and Mycobacterium tuberculosis enzyme) [Homo sapiens]; fluconazole (Kd-value 0.02 mM, comparison of affinity and binding to human and Mycobacterium tuberculosis enzyme) [Mycobacterium tuberculosis]; ketoconazole (Kd-value 0.008 mM, comparison of affinity and binding to human and Mycobacterium tuberculosis enzyme) [Homo sapiens]; ketoconazole (Kd-value 0.019 mM, comparison of affinity and binding to human and Mycobacterium tuberculosis enzyme) [Mycobacterium tuberculosis]

Sheng, C.; Zhang, W.; Zhang, M.; Song, Y.; Ji, H.; Zhu, J.; Yao, J.; Yu, J.; Yang, S.; Zhou, Y.; Lu, J. Homology modeling of lanosterol 14alpha-demethylase of Candida albicans and Aspergillus fumigatus and insights into the enzyme-substrate Interactions (2004), J. Biomol. Struct. Dyn., 22, 91-99.
Organisms: Aspergillus fumigatus, Candida albicans
Crystal structure: building up of homology models based on crystal coordinates of enzyme in complex with inhibitors 4-phenylimidazole or fluconazole, modeling of substrate 24-methylene-24,25-dihydrolanosterol into active site [Candida albicans, Aspergillus fumigatus]
Names used: AF_14DM [Aspergillus fumigatus]; CA_14DM [Candida albicans]

Burger, C.; Rondet, S.; Benveniste, P.; Schaller, H. Virus-induced silencing of sterol biosynthetic genes: identification of a Nicotiana tabacum L. obtusifoliol-14alpha-demethylase (CYP51) by genetic manipulation of the sterol biosynthetic pathway in Nicotiana benthamiana L (2003), J. Exp. Bot., 54, 1675-1683.
Organisms: Nicotiana benthamiana
Protein: silencing of enzyme by potato virus X::Nt CYP51-1 transcripts, accumulation of obtusifoliol
Substrates and products: obtusifoliol + [reduced NADPH-hemoprotein reductase] + O2 -> 4alpha-methyl-5alpha-ergosta-8,14,24(28)-trien-3beta-ol + formate + [oxidized NADPH-hemoprotein reductase] + H2O
Application: agriculture (silencing of enzyme by potato virus X::Nt CYP51-1 transcripts, accumulation of obtusifoliol and other 14alpha-methyl sterols)

Buckner, F.S.; Joubert, B.M.; Boyle, S.M.; Eastman, R.T.; Verlinde, C.L.; Matsuda, S.P. Cloning and analysis of Trypanosoma cruzi lanosterol 14alpha-demethylase (2003), Mol. Biochem. Parasitol., 132, 75-81.
Organisms: Trypanosoma cruzi
Substrates and products: lanosterol + [reduced NADPH-hemoprotein reductase] + O2 -> 4,4-dimethyl-5alpha-cholesta-8,14,24-trien-3beta-ol + formate + [oxidized NADPH-hemoprotein reductase] + H2O
Cofactors: cytochrome P450
Variants: enzyme is able to complement the function of the homologous gene in yeast
Subunits: x * 52000, SDS-PAGE, recombinant enzyme
Molecular weight: 52000 Da (x * 52000, SDS-PAGE, recombinant enzyme)
Cloning: expression of gene during both insect and mammalian life-cycle stage

Rozman, D.; Cotman, M.; Frangez, R. Lanosterol 14alpha-demethylase and MAS sterols in mammalian gametogenesis (2002), Mol. Cell. Endocrinol., 187, 179-187.
Organisms: Mus musculus
Natural substrates and products: involved in fertilization
Source tissue: gonad (of male and female, highest level of enzyme in Leydig cells and acrosomes); granulosa cell; oocyte (primary oocytes)

Pietila, M.P.; Vohra, P.K.; Sanyal, B.; Wengenack, N.L.; Raghavakaimal, S.; Thomas, C.F. Cloning and characterization of CYP51 from Mycobacterium avium (2006), Am. J. Respir. Cell Mol. Biol., 35, 236-242.
Organisms: Mycobacterium avium subsp. avium
Protein: Q3HTM1
Natural substrates and products: lanosterol + [reduced NADPH-hemoprotein reductase] + O2 -> ?; obtusifoliol + [reduced NADPH-hemoprotein reductase] + O2 -> 4alpha-methyl-5alpha-ergost-8,14,24(28)-trien-3beta-ol + formate + [oxidized NADPH-hemoprotein reductase] + H2O (preferred substrate)
Cofactors: Ferredoxin
Metals and ions: Iron
Inhibitors (-): econazole; fluconazole; itraconazole; ketoconazole; voriconazole
pH optimum: 7.4 (assay at)
Temperature optimum: 37 °C (assay at)
Cloning: expression in Escherichia coli as GST-tagged enzyme
Purification: recombinant GST-tagged enzyme from Escherichia coli by glutathione affinity chromatography, cleavage of the tag by thrombin, and thrombin elimination by benzamidine affinity chromatography
Application: medicine (the enzyme is a target in treatment of the chronic lung disease caused by Mycobacterium avium)
Names used: CYP51; lanosterol 14alpha-demethylase

Mellado, E.; Garcia-Effron, G.; Buitrago, M.J.; Alcazar-Fuoli, L.; Cuenca-Estrella, M.; Rodriguez-Tudela, J.L. Targeted gene disruption of the 14-alpha sterol demethylase (cyp51A) in Aspergillus fumigatus and its role in azole drug susceptibility (2005), Antimicrob. Agents Chemother., 49, 2536-2538.
Organisms: Aspergillus fumigatus
Protein: gene cyp51A, strain CM-237, and azole-insensitive clinical strains CNM-CM-1252 and CNM-CM-796
Inhibitors (-): Amphotericin B; fluconazole; itraconazole; ketoconazole; in vivo inhibition study with different strains, overview; ravuconazole; voriconazole
Variants: gene cyp51A knockout strains CM-A8, CM-A41, and CM-A83 show reduced sensitivity to azole in vivo, overview
Cloning: gene cyp51A, DNA and amino acid sequence determination and analysis
Names used: 14-alpha sterol demethylase; Cyp51A

Waterman, M.R.; Lepesheva, G.I. Sterol 14alpha-demethylase, an abundant and essential mixed-function oxidase (2005), Biochem. Biophys. Res. Commun., 338, 418-422.
Organisms: Acanthamoeba polyphaga, Homo sapiens, Methylococcus capsulatus, Mycobacterium tuberculosis, Trypanosoma brucei
Natural substrates and products: 24,25-dihydrolanosterol + [reduced NADPH-hemoprotein reductase] + O2 -> ? [Mycobacterium tuberculosis, Acanthamoeba polyphaga]; lanosterol + [reduced NADPH-hemoprotein reductase] + O2 -> ? [Mycobacterium tuberculosis, Acanthamoeba polyphaga]; lanosterol + [reduced NADPH-hemoprotein reductase] + O2 -> ? (CYP51 responds to cholesterol feedback regulation, being upregulated in sterol limiting conditions and downregulated in cholesterol rich conditions, regulation involves the sterol regulatory elements SRE in the promoter of the gene which bind sterol regulatory element binding protein, SREBP, the CYP51 promoter also contains a cAMP regulatory element, CRE, binding cAMP regulatory proteins CREB/CREM, overview) [Homo sapiens]; CYP51 participates in biosynthesis of cholesterol [Methylococcus capsulatus]; CYP51 plays a key role in fertilization by producing intermediates that could serve as ligands for nuclear receptors [Homo sapiens]; norlanosterol + [reduced NADPH-hemoprotein reductase] + O2 -> ? [Mycobacterium tuberculosis, Acanthamoeba polyphaga]; obtusifoliol + [reduced NADPH-hemoprotein reductase] + O2 -> 4alpha-methyl-5alpha-ergost-8,14,24(28)-trien-3beta-ol + formate + [oxidized NADPH-hemoprotein reductase] + H2O [Mycobacterium tuberculosis, Acanthamoeba polyphaga]
Substrates and products: lanosterol + [reduced NADPH-hemoprotein reductase] + O2 -> ? [Homo sapiens]
Cofactors: Ferredoxin (enzyme-bound, the enzyme is a fusion protein with a 3Fe-4S ferredoxin) [Methylococcus capsulatus]
Activators (+): Iron (the enzyme is a fusion protein with a 3Fe-4S ferredoxin) [Methylococcus capsulatus]
Localisation: endoplasmic reticulum [Homo sapiens]; membrane [Homo sapiens, Trypanosoma brucei, Methylococcus capsulatus]; soluble [Mycobacterium tuberculosis]
Source tissue: Leydig cell [Homo sapiens]; liver [Homo sapiens]; ovary [Homo sapiens]; spermatid (acrosomal membrane of elongated spermatids) [Homo sapiens]; spermatozoon (acrosomal membrane of mature sperm) [Homo sapiens]; testis [Homo sapiens]
Crystal structure: purified recombinant enzyme, crystal structure determination and analysis, overview [Mycobacterium tuberculosis]
Cloning: expression in Escherichia coli [Mycobacterium tuberculosis]; the genes are located on chromosomes 3, 7, and 13, the gene on chromosome 7 is the functional one while those on chromosomes 3 and 13 are processed pseudogenes which arise from reverse transcription of mRNA in germ cells and illegitimate recombination into the genome, CYP51 responds to cholesterol feedback regulation, being upregulated in sterol limiting conditions and downregulated in cholesterol rich conditions, regulation involves the sterol regulatory elements SRE in the promoter of the gene which bind sterol regulatory element binding protein, SREBP, the CYP51 promoter also contains a cAMP regulatory element, CRE, binding cAMP regulatory proteins CREB/CREM [Homo sapiens]
Names used: CYP51 [Homo sapiens, Trypanosoma brucei, Mycobacterium tuberculosis, Acanthamoeba polyphaga]; sterol 14alpha-demethylase [Homo sapiens, Trypanosoma brucei, Mycobacterium tuberculosis, Methylococcus capsulatus, Acanthamoeba polyphaga]